antileukinate
Homo sapiens, Comparative Toxicogenomics Database, MeSH C118980

Interactions in context:
- antileukinate inhibits the reaction [CCL11 protein binds to CCR3 protein] (PMID 12842759)
